Pathway: UMP biosynthesis via de novo pathway
Organism: Neisseria meningitidis serogroup B (strain ATCC BAA-335 / MC58)

Class: Pyrimidine metabolism

Sub-pathway: (S)-dihydroorotate from bicarbonate
Step 1 of 3: Carbamoyl phosphate synthase small chain, gene carA (NMB1849), UniProt Q9JXX4, EC 6.3.5.5
  hydrogencarbonate + L-glutamine + 2 ATP + H2O = carbamoyl phosphate + L-glutamate + 2 ADP + phosphate + 2 H(+) [RHEA:18633]
  L-glutamine + H2O = L-glutamate + NH4(+) [RHEA:15889]
  Evidence for the pathway: by sequence model
Step 1 of 3: Carbamoyl phosphate synthase large chain, gene carB (NMB1855), UniProt Q9JXW8, EC 6.3.4.16, 6.3.5.5
  hydrogencarbonate + L-glutamine + 2 ATP + H2O = carbamoyl phosphate + L-glutamate + 2 ADP + phosphate + 2 H(+) [RHEA:18633]
  hydrogencarbonate + NH4(+) + 2 ATP = carbamoyl phosphate + 2 ADP + phosphate + 2 H(+) [RHEA:18029]
  Cofactors: Mg(2+), Mn(2+)
  Function: Large subunit of the glutamine-dependent carbamoyl phosphate synthetase (CPSase). CPSase catalyzes the formation of carbamoyl phosphate from the ammonia moiety of glutamine, carbonate, and phosphate donated by ATP, constituting the first step of 2 biosynthetic pathways, one leading to arginine and/or urea and the other to pyrimidine nucleotides. The large subunit (synthetase) binds the substrates ammonia (free or transferred from glutamine from the small subunit), hydrogencarbonate and ATP and carries out an ATP-coupled ligase reaction, activating hydrogencarbonate by forming carboxy phosphate which reacts with ammonia to form carbamoyl phosphate.
  Evidence for the pathway: by sequence model
Step 2 of 3: Aspartate carbamoyltransferase catalytic subunit, gene pyrB (NMB0106), UniProt P65616, EC 2.1.3.2
  carbamoyl phosphate + L-aspartate = N-carbamoyl-L-aspartate + phosphate + H(+) [RHEA:20013]
  Evidence for the pathway: by sequence model
Step 3 of 3: Dihydroorotase, gene pyrC (NMB0682), UniProt Q9K0D1, EC 3.5.2.3
  (S)-dihydroorotate + H2O = N-carbamoyl-L-aspartate + H(+) [RHEA:24296]
  Cofactors: Zn(2+)
  Function: Catalyzes the reversible cyclization of carbamoyl aspartate to dihydroorotate.
  Evidence for the pathway: by sequence model

Sub-pathway: orotate from (S)-dihydroorotate (quinone route)
Step 1 of 1: Dihydroorotate dehydrogenase (quinone), gene pyrD (NMB0221), UniProt Q9K1D7, EC 1.3.5.2
  (S)-dihydroorotate + a quinone = orotate + a quinol [RHEA:30187]
  Cofactors: FMN
  Location: Cell membrane; Peripheral membrane protein
  Function: Catalyzes the conversion of dihydroorotate to orotate with quinone as electron acceptor.
  Evidence for the pathway: by sequence model

Sub-pathway: UMP from orotate
Step 1 of 2: Orotate phosphoribosyltransferase, gene pyrE (NMB1874), UniProt P65915, EC 2.4.2.10
  orotidine 5'-phosphate + diphosphate = orotate + 5-phospho-alpha-D-ribose 1-diphosphate [RHEA:10380]
  Cofactors: Mg(2+)
  Evidence for the pathway: by sequence model
Step 2 of 2: Orotidine 5'-phosphate decarboxylase, gene pyrF (NMB0824), UniProt Q9K005, EC 4.1.1.23
  orotidine 5'-phosphate + H(+) = UMP + CO2 [RHEA:11596]
  Function: Catalyzes the decarboxylation of orotidine 5'-monophosphate (OMP) to uridine 5'-monophosphate (UMP).
  Evidence for the pathway: by sequence model
